Olfactory Transduction OR1L3 (SMP0713871)

Organism: Homo sapiens
Category: Physiological

Description
Olfaction is the chemosensory process that enables the detection of airborne, volatile molecules at very low concentrations. The OR1L3 (Olfactory Receptor 1L3) gene encodes a G-protein-coupled receptor (GPCR) that participates in this detection by binding specific odorant molecules. OR1L3 is expressed on the cilia of olfactory sensory neurons within the olfactory epithelium of the nasal cavity. When odorant molecules enter the nasal cavity and dissolve in the mucus layer, certain ligands interact specifically with the OR1L3 receptor. This binding activates the olfactory G-protein (Golf), which stimulates adenylate cyclase to produce cyclic AMP (cAMP). The increase in intracellular cAMP concentration opens cyclic nucleotide–gated ion channels, allowing sodium (Na⁺) and calcium (Ca²⁺) ions to flow into the neuron. The resulting ionic influx depolarizes the cell membrane. If the depolarization reaches threshold, it triggers an action potential that travels along the olfactory nerve to the olfactory bulb. From there, the signal is transmitted to higher-order brain regions, such as the olfactory cortex, where it contributes to the perception of a distinct odor. The OR1L3 receptor has been shown to respond to several floral and aromatic compounds, including helional, cinnamaldehyde, and citronellol. These odorants are commonly described as having fresh, floral, and aldehydic notes, suggesting that OR1L3 contributes to the detection of pleasant, perfume-like scents. Variations in OR1L3 gene expression or sequence among individuals may influence sensitivity and perception of these types of odors.

Proteins
Guanine nucleotide-binding protein G(olf) subunit alpha (GNAL, P38405); Adenylate cyclase type 3 (ADCY3, O60266); Cyclic nucleotide-gated cation channel beta-1 (CNGB1, Q14028)

Genes in the diagram
CLCA1, OR1L3, GNB1, GNG2

Compounds and other labels in the diagram
Calcium; Chloride ion; Guanosine diphosphate adenosine; Guanosine triphosphate; Sodium; Triphosphate; Vanillin

References
PMID 39845900, PMID 11826268, PMID 16269360, PMID 27108799, PMID 3095147, PMID 16710414, PMID 10833460, PMID 17974005